Intramolecular ring-opening from a CO2-derived nucleophile as the origin of selectivity for 5-substituted oxazolidinone from the (salen)Cr-catalyzed [aziridine + CO2] coupling
Intramolecular ring-opening from a CO2-derived nucleophile as the origin of selectivity for 5-substituted oxazolidinone from the (salen)Cr-catalyzed [aziridine + CO2] coupling †Electronic supplementary information (ESI) available: Detailed descriptions of the computational investigations; experimental procedures for the catalytic reactions; characterization data for the oxazolidinone products; computational evaluations of selected alternative mechanisms; coordinates and vibrational frequencies of investigated structures. See DOI: 10.1039/c4sc02785j . Debashis Adhikari, et al. Chem Sci. 2015 Feb 1;6(2):1293-1300. PMC5811137, F1

. A proposed catalytic cycle for the formation of 5- and 4-substituted oxazolidinones from the coupling of aziridine and CO2 in the sole presence of the (salen)CrIIICl catalyst. The pathway indicated by the blue arrow produces the major product.
